Pathway figure: Whole picture of human stratum corneum ceramides, including the chain-length diversity of long-chain bases
Paper: Whole picture of human stratum corneum ceramides, including the chain-length diversity of long-chain bases. Madoka Suzuki, et al. J Lipid Res. 2022 Jul;63(7):100235. PMC9240646, F7
Candidate Homo sapiens genes, from OCR of the figure and alias matching: FADS3, DEGS1, EOS, SPTLC1, SSB, DEGS2, ALOX12B, ALOXE3, SDR9C7

Caption: Molecular mechanism behind the generation of diverse LCB chain lengths. The biosynthetic pathway of each ceramide class and the proteins involved in each reaction step are shown. In the de novo ceramide synthesis pathway, SPT complexes catalyze the condensation of acyl-CoA with serine to produce KDS. The four SPT complexes produce KDSs with different chain lengths, as shown in the dotted box. Next, KDS is converted to DS and condensed with acyl-CoA (N-, A-, or O-type) by CERS, generating DS-type ceramides. These are converted to S- and P-type ceramides by DEGS1 and DEGS2, respectively. SD-type ceramides are produced by FADS3, which desaturates the C14 position of the LCB moiety in S-type ceramides. H-type ceramides are generated by an unidentified enzyme, which is assumed to hydroxylate the C6 position of the LCB moiety in S-type ceramides. O-type ceramides are converted to acylceramides (EO-type ceramides), and some acylceramides are metabolized to protein-bound ceramides (P-O-type ceramides) via several reactions, including ALOX12B-, ALOXE3-, and SDR9C7-mediated reactions. We divided all ceramide classes into five groups (color coded) based on their LCB chain-length distribution patterns. The enzyme names of the proteins presented in the figure are listed in the box at the bottom of the figure.
